Pathway analyses of significantly altered proteins by IPA
The Proteome of the Dentate Terminal Zone of the Perforant Path Indicates Presynaptic Impairment in Alzheimer Disease. Hazal Haytural, et al. Mol Cell Proteomics. 2020 Jan;19(1):128-141. PMC6944231, Fig. 3

Pathway analyses of significantly altered proteins by IPA. Different IPA tools were used to get a better understanding of biological processes that are affected in AD. A–B, The diseases and functions tool was used to predict biological functions affected by the differentially expressed proteins. Exocytosis was predicted to be decreased (A), whereas seizures was predicted to be increased in AD (B). C, The molecular networks tool generated 25 different networks. The network “Cell-to-cell signaling and interaction/Nervous system development and function/Cellular assembly and organization”, shown in (C), was ranked with the highest score and consisted of pathways mediating neurotransmission. An asterisk indicates presynaptic proteins in this network. D, The upstream regulator tool predicted the transcription factor Nuclear factor erythroid 2-related factor 2 (NFE2L2) as an upstream regulator of its target proteins that were identified in our dataset.

Text mining of the figure suggests these Homo sapiens genes: GNAO1, KCNA2, VAMP2, GNAI3, SNAP29, SNAP25, RAB3D, RALA, RIMS3, GNG3, DCTN3, CHGB, NFE2L2, SLC12A2, KEAP1, FARP1, VSNL1, SYT1
